# PDGFC
Type: protein
Organism: Homo sapiens
Identifier: Q9NRA1
Protein name: Platelet-derived growth factor C

Curated causal relations that act on it:
1. EGR1 (Early growth response protein 1) increases the expression of PDGFC by transcriptional regulation (indirect).
  Evidence (PMID 15247255; Rattus norvegicus, aortic smooth muscle): The PDGF family of ligands is comprised of A, B, C, and D chains. Here, we provide the first functional characterization of the PDGF-C promoter. We examined 797 bp of the human PDGF-C promoter and identified several putative recognition elements for Sp1, Ets Egr-1, and Smad. These findings thus demonstrate that PDGF-C transcription, activated by FGF-2, is mediated by Egr-1 and its upstream kinase ERK. Egr-1 and Sp1 specifically bind the PDGF-C promoter
2. SP1 (Transcription factor Sp1) increases the expression of PDGFC by transcriptional regulation (indirect).
  Evidence (PMID 15247255; Rattus norvegicus, aortic smooth muscle): The PDGF family of ligands is comprised of A, B, C, and D chains. Here, we provide the first functional characterization of the PDGF-C promoter. We examined 797 bp of the human PDGF-C promoter and identified several putative recognition elements for Sp1, Ets Egr-1, and Smad. These findings thus demonstrate that PDGF-C transcription, activated by FGF-2, is mediated by Egr-1 and its upstream kinase ERK. Egr-1 and Sp1 specifically bind the PDGF-C promoter